Pathway figure: Kynurenine pathway of tryptophan degradation in mammals
Paper: Kynurenine/Tryptophan Ratio Predicts Angiotensin Receptor Blocker Responsiveness in Patients with Diabetic Kidney Disease. Ming-Hsien Wu, et al. Diagnostics (Basel). 2020 Apr;10(4):207. PMC7235821, F3
Possible Homo sapiens genes, matched automatically to the figure's text: IDO1, DLX3, TDO2, BEST1, KATNB1, F11R, TSTD1

Caption: The kynurenine pathway of tryptophan degradation in mammals. IDO, indoleamine 2,3-dioxygenase; TDO, tryptophan 2,3-dioxygenase; ARB, angiotensin receptor blocker; KAT, kynurenine aminotransferase.
